RHEA:85055: 3-O-{beta-D-Xyl-(1->3)-[beta-D-Gal-(1->2)]-beta-D-GlcA}-quillaic acid alpha-L-Rha-(1->2)-beta-D-Fuc ester + UDP-alpha-D-xylose = 3-O-{beta-D-Xyl-(1->3)-[beta-D-Gal-(1->2)]-beta-D-GlcA}-quillaic acid beta-D-Xyl-(1->4)-alpha-L-Rha-(1->2)-beta-D-Fuc ester + UDP + H(+)

Left side:
- 3-O-{beta-D-Xyl-(1->3)-[beta-D-Gal-(1->2)]-beta-D-GlcA}-quillaic acid alpha-L-Rha-(1->2)-beta-D-Fuc ester [3-O-{β-D-Xyl-(1→3)-[β-D-Gal-(1→2)]-β-D-GlcA}-quillaic acid α-L-Rha-(1→2)-β-D-Fuc ester(1−)]: CHEBI:234168; formula C59H91O28, charge -1; SMILES C[C@@H]1O[C@@H](O[C@H]2[C@H](OC(=O)[C@]34CCC(C)(C)C[C@H]3C3=CC[C@@H]5[C@@]6(C)CC[C@H](O[C@@H]7O[C@H](C(=O)[O-])[C@@H](O)[C@H](O[C@@H]8OC[C@@H](O)[C@H](O)[C@H]8O)[C@H]7O[C@@H]7O[C@H](CO)[C@H](O)[C@H](O)[C@H]7O)[C@@](C)(C=O)[C@@H]6CC[C@@]5(C)[C@]3(C)C[C@H]4O)O[C@H](C)[C@H](O)[C@@H]2O)[C@H](O)[C@H](O)[C@H]1O
- UDP-alpha-D-xylose [UDP-α-D-xylose(2−)]: CHEBI:57632; formula C14H20N2O16P2, charge -2; SMILES O=c1ccn([C@@H]2O[C@H](COP(=O)([O-])OP(=O)([O-])O[C@H]3OC[C@@H](O)[C@H](O)[C@H]3O)[C@@H](O)[C@H]2O)c(=O)[nH]1
Right side:
- 3-O-{beta-D-Xyl-(1->3)-[beta-D-Gal-(1->2)]-beta-D-GlcA}-quillaic acid beta-D-Xyl-(1->4)-alpha-L-Rha-(1->2)-beta-D-Fuc ester [3-O-{β-D-Xyl-(1→3)-[β-D-Gal-(1→2)]-β-D-GlcA}-quillaic acid β-D-Xyl-(1→4)-α-L-Rha-(1→2)-β-D-Fuc ester(1−)]: CHEBI:234167; formula C64H99O32, charge -1; SMILES C[C@@H]1O[C@@H](O[C@H]2[C@H](OC(=O)[C@]34CCC(C)(C)C[C@H]3C3=CC[C@@H]5[C@@]6(C)CC[C@H](O[C@@H]7O[C@H](C(=O)[O-])[C@@H](O)[C@H](O[C@@H]8OC[C@@H](O)[C@H](O)[C@H]8O)[C@H]7O[C@@H]7O[C@H](CO)[C@H](O)[C@H](O)[C@H]7O)[C@@](C)(C=O)[C@@H]6CC[C@@]5(C)[C@]3(C)C[C@H]4O)O[C@H](C)[C@H](O)[C@@H]2O)[C@H](O)[C@H](O)[C@H]1O[C@@H]1OC[C@@H](O)[C@H](O)[C@H]1O
- UDP [UDP(3−)]: CHEBI:58223; formula C9H11N2O12P2, charge -3; SMILES O=c1ccn([C@@H]2O[C@H](COP(=O)([O-])OP(=O)([O-])[O-])[C@@H](O)[C@H]2O)c(=O)[nH]1
- H(+) [hydron]: CHEBI:15378; formula H, charge 1; SMILES [H+]
Reaction SMILES (left to right): [H][C@]12CC=C3[C@]4([H])CC(C)(C)CC[C@]4(C(=O)O[C@@H]4O[C@H](C)[C@H](O)[C@H](O)[C@H]4O[C@@H]4O[C@@H](C)[C@H](O)[C@@H](O)[C@H]4O)[C@H](O)C[C@@]3(C)[C@]1(C)CC[C@]1([H])[C@]2(C)CC[C@H](O[C@@H]2O[C@H](C(=O)[O-])[C@@H](O)[C@H](O[C@@H]3OC[C@@H](O)[C@H](O)[C@H]3O)[C@H]2O[C@@H]2O[C@H](CO)[C@H](O)[C@H](O)[C@H]2O)[C@@]1(C)C=O.O=C1C=CN([C@@H]2O[C@H](COP(=O)([O-])OP(=O)([O-])O[C@H]3OC[C@@H](O)[C@H](O)[C@H]3O)[C@@H](O)[C@H]2O)C(=O)N1>>[H][C@]12CC=C3[C@]4([H])CC(C)(C)CC[C@]4(C(=O)O[C@@H]4O[C@H](C)[C@H](O)[C@H](O)[C@H]4O[C@@H]4O[C@@H](C)[C@H](O[C@@H]5OC[C@@H](O)[C@H](O)[C@H]5O)[C@@H](O)[C@H]4O)[C@H](O)C[C@@]3(C)[C@]1(C)CC[C@]1([H])[C@]2(C)CC[C@H](O[C@@H]2O[C@H](C(=O)[O-])[C@@H](O)[C@H](O[C@@H]3OC[C@@H](O)[C@H](O)[C@H]3O)[C@H]2O[C@@H]2O[C@H](CO)[C@H](O)[C@H](O)[C@H]2O)[C@@]1(C)C=O.O=C1C=CN([C@@H]2O[C@H](COP(=O)([O-])OP(=O)([O-])[O-])[C@@H](O)[C@H]2O)C(=O)N1.[H+]
Status: approved, chemically balanced.
Cross-references: KEGG R13159

Enzymes curated in Swiss-Prot (1 proteins, 1 organisms):
- Saponaria officinalis (Common soapwort) (Lychnis saponaria): UGT79L3, UDP-glucosyl transferase 79L3 (A0AAW1MQS1; physiological direction left-to-right; experimental; PMID:39043959)

Literature: PMID:36952412, PMID:39043959
